A biochemical reaction

Equation
(-)-Bornane-2,5-dione + Reduced FMN + Oxygen <=> (-)-5-Oxo-1,2-campholide + FMN + H2O

Compounds
* H2O (C00001, H2O)
* Oxygen (C00007, O2)
* FMN (C00061, C17H21N4O9P)
* Reduced FMN (C01847, C17H23N4O9P)
* (-)-Bornane-2,5-dione (C21929, C10H14O2)
* (-)-5-Oxo-1,2-campholide (C21930)

Substrate-product pairs
* (-)-Bornane-2,5-dione / (-)-5-Oxo-1,2-campholide (RC01079)

Pathways
* Pinene, camphor and geraniol degradation (map00907)
* Microbial metabolism in diverse environments (map01120)

The reaction described above: (-)-bornane-2,5-dione,FMNH2:oxygen oxidoreductase (1,2-lactonizing)
KEGG reaction R12149

Enzymes
* 3,6-diketocamphane 1,2-monooxygenase (EC 1.14.14.155)

Orthologs
* 3,6-diketocamphane 1,6-monooxygenase (camE36, K23020)
